A human gene variant entry

Variations
* mutations; OmimVar: 609831

Networks
* Cobalamin transport and metabolism (nt06538)

Diseases
* Methylmalonic aciduria and homocystinuria (H02221)

The variant described above: MMACHC deficiency
KEGG variant 25974v1, Homo sapiens
Type: Loss of function
Gene: MMACHC  metabolism of cobalamin associated C

References
* Liu MY et al. Mutation spectrum of MMACHC in Chinese patients with combined methylmalonic aciduria and homocystinuria. J Hum Genet 55:621-6 (2010) PMID:20631720
